Organism: Bos taurus
Type: enzyme
EC: 6.2.1.3, 6.2.1.15
General function: Lipid transport and metabolism
Specific function: Mediates activation of long-chain fatty acids for both synthesis of cellular lipids, and degradation via beta-oxidation. Able to activate long-chain fatty acids. Can activate diverse saturated, monosaturated and polyunsaturated fatty acids (By similarity).

## Reactions
Palmitic acid + Adenosine triphosphate + Coenzyme A => Palmityl-CoA + Adenosine monophosphate + Pyrophosphate
Phytanic acid + Adenosine triphosphate + Coenzyme A => Phytanoyl-CoA + ADP + Pyrophosphate
Tetracosanoic acid + Adenosine triphosphate + Coenzyme A => Tetracosanoyl-CoA + ADP
Stearic acid + Coenzyme A + Adenosine triphosphate => Stearoyl-CoA + Pyrophosphate + Adenosine monophosphate

## Associated metabolites
Pyrophosphate

Protein: Long-chain-fatty-acid--CoA ligase ACSBG1 (gene ACSBG1, UniProt Q2KHW5, BMDBP01120)